Organism: Yersinia pseudotuberculosis serotype O:1b (strain IP 31758)

Sub-pathway: S-adenosylmethioninamine from S-adenosyl-L-methionine
Step 1 of 1: S-adenosylmethionine decarboxylase proenzyme, gene speD (YpsIP31758_3355), UniProt A7FM34, EC 4.1.1.50
  S-adenosyl-L-methionine + H(+) = S-adenosyl 3-(methylsulfanyl)propylamine + CO2 [RHEA:15981]
  Cofactors: pyruvate
  Function: Catalyzes the decarboxylation of S-adenosylmethionine to S-adenosylmethioninamine (dcAdoMet), the propylamine donor required for the synthesis of the polyamines spermine and spermidine from the diamine putrescine.
  Evidence for the pathway: by sequence model

Pathway: S-adenosylmethioninamine biosynthesis (amine and polyamine biosynthesis) in Yersinia pseudotuberculosis serotype O:1b (strain IP 31758).
